TyrR (Transcriptional regulatory protein TyrR, tyrR, UniProt P07604)

Organism: Escherichia coli K-12

Function:
Involved in transcriptional regulation of aromatic amino acid biosynthesis and transport. Modulates the expression of at least 8 unlinked operons. Seven of these operons are regulated in response to changes in the concentration of the three aromatic amino acids (phenylalanine, tyrosine and tryptophan). These amino acids are suggested to act as co-effectors which bind to the TyrR protein to form an active regulatory protein. In most cases TyrR causes negative regulation, but positive effects on the tyrP gene have been observed at high phenylalanine concentrations.

Reactions it takes part in:
TyrR + L-Tyrosine => TyrR-Tyrosine DNA-binding transcriptional repressor